Reaction: Malonyl-CoA + Biochanin A-beta-D-glucoside <-> Coenzyme A + Biochanin A 7-O-(6-O-malonyl-beta-D-glucoside) (SABIO-RK)